Organism: Rattus norvegicus
Source: CORUM 5.0

Subunits:
1. Snap25
2. Stx4
3. Syt1
4. Vamp2

Complex: SNARE complex (Snap25, Stx4, Syt1, Vamp2)